RGS8: pathway-derived functional interactions
Reactome functional interaction network. Organism: Homo sapiens.

- RGS8 is functionally linked, without direction, to [same complex, shared input] GNAI1, GNAI2, GNAI3, GNAT3.